threonine metab in an organism that the file does not name
Subsystem of OptFlux repository model iJK849, a genome-scale metabolic model of an organism that the file does not name. It holds 1 reaction.

- thr => Ammonia + 2oxobut in the mitochondrion. threonine dehydratase, no gene assigned.